L-seryl-SEC-tRNAs (cpd27380) in ModelSEED biochemistry

formula C31H39N12O23P3R, charge -3; SMILES *OP(=O)([O-])OC[C@H]1O[C@@H](n2ccc(N)nc2=O)[C@H](O)[C@@H]1OP(=O)([O-])OC[C@H]1O[C@@H](n2ccc(N)nc2=O)[C@H](O)[C@@H]1OP(=O)([O-])OC[C@H]1O[C@@H](n2cnc3c(N)ncnc32)[C@H](OC(=O)[C@@H](N)CO)[C@@H]1O

Synonyms: an L-seryl-[tRNAsec]

MetaCyc L-seryl-SEC-tRNAs

Formed in:
- ATP + L-Serine + H+ + SEC-tRNAs <=> PPi + AMP + L-seryl-SEC-tRNAs (rxn26009, EC 6.1.1.11)
- ATP + L-Serine + ALA-tRNAs <=> PPi + AMP + 2 H+ + L-seryl-SEC-tRNAs (rxn44449)
Consumed in:
- 2 H+ + Selenophosphate + L-seryl-SEC-tRNAs <=> Phosphate + Charged-SEC-tRNAs (rxn17739, EC 2.9.1.1)
- ATP + L-seryl-SEC-tRNAs <=> ADP + O-phospho-L-seryl-tRNASecs (rxn20823, EC 2.7.1.164)